MNXR203384: reaction in the MetaNetX namespace

Reaction: 3-oxocapnine (MNXM1411909) + H(+) (MNXM1) + NADPH (MNXM738702) = capnine (MNXM1411912) + NADP(+) (MNXM5)
Mass and charge balanced.
Compounds:
- 3-oxocapnine (MNXM1411909; chebi:231947), C17H35NO4S, charge 0, SMILES CC(C)CCCCCCCCCCCC(=O)[C@@H]([NH3+])CS(=O)(=O)[O-]
- H(+) (MNXM1; mnx:PROTON), H, charge 1, SMILES [H+]
- NADPH (MNXM738702; chebi:57783), C21H26N7O17P3, charge -4, SMILES NC(=O)C1=CN([C@@H]2O[C@H](COP(=O)([O-])OP(=O)([O-])OC[C@H]3O[C@@H](N4C=NC5=C4N=CN=C5N)[C@H](OP(=O)([O-])[O-])[C@@H]3O)[C@@H](O)[C@H]2O)C=CC1
- capnine (MNXM1411912; chebi:231953), C17H37NO4S, charge 0, SMILES CC(C)CCCCCCCCCCCC(O)[C@@H]([NH3+])CS(=O)(=O)[O-]
- NADP(+) (MNXM5; chebi:58349), C21H25N7O17P3, charge -3, SMILES NC(=O)C1=CC=C[N+]([C@@H]2O[C@H](COP(=O)([O-])OP(=O)([O-])OC[C@H]3O[C@@H](N4C=NC5=C4N=CN=C5N)[C@H](OP(=O)([O-])[O-])[C@@H]3O)[C@@H](O)[C@H]2O)=C1

The same reaction in each source database:
- Rhea 81575: 3-oxocapnine + NADPH + H(+) = capnine + NADP(+)
